A lipid-related gene of Drosophila melanogaster (LIPID MAPS Proteome Database).

EC Number: 3.1.2.-
Function: Probable thioesterase removing fatty acyl groups from various substrates such as S-palmitoyl-CoA. Because of structural constraints, may be unable to remove palmitate from peptides or proteins (By similarity). {ECO:0000250}.
Similarity: Belongs to the palmitoyl-protein thioesterase family. {ECO:0000305}.
Subcellular Location: Lysosome {ECO:0000269 PubMed:18719403}.
Tissue Specificity: Expressed in adult head and crop. {ECO:0000269 PubMed:18719403}.
KEGG pathways: Fatty acid elongation; Fatty acid metabolism; Lysosome; Metabolic pathways
GO function: palmitoyl-(protein) hydrolase activity (ISS)
GO process: protein depalmitoylation (IGI)
GO component: lysosome (IDA)
Domains: Alpha/Beta hydrolase fold; Palmitoyl protein thioesterase

The entry described above is Ppt2, Palmitoyl-protein Thioesterase 2 (Drosophila melanogaster).